Type: complex
Organism: Homo sapiens

Curated causal relations that act on it:
Oxytocin (Oxytocin-neurophysin 1 proprotein) up-regulates [this complex] (indirect).
  Evidence (PMID 33536967; Homo sapiens): OT inhibits corticotropin-releasing factor (CRF) mRNA expression at the hypothalamus, resulting in antistress and anti-anxiety effects  It has been demonstrated that the inhibitory effect of OT on CRF mRNA expression is not a direct one on CRF neurons. GABAergic neurons are present in the surroundings of the PVN (peri-PVN). These GABA-projecting neurons into the PVN inhibits CRF expression via GABAA receptors

DGC (complex: DTNB, DMD, LAMA2, NOS1, CAV3, SGCG, SNTA1, SNTB2, SNTB1, DAG1, SGCB, SGCA, SGCD, SNTG1, SNTG2, DTNA) up-regulates the quantity of [this complex] by binding.
  Evidence (PMID 22626542; Homo sapiens, neuron, glial cell): In brain, the DGC is involved in the organisation of GABA(A) receptors (GABA(A)Rs) and aquaporin-4 (AQP4)-containing protein complexes in neurons and glia, respectively. DGC-like complexes function in the postsynaptic clustering and stabilisation of GABAARs in a subset of inhibitory GABAergic synapses.

flumazenil (chemical) up-regulates the activity of [this complex] by chemical activation.
  Evidence (PMID 18790874; Homo sapiens, central nervous system; brain): Receptors containing the alpha4 or alpha6 subunits, together with beta and gamma2, do not bind the traditional BZ agonists, including zolpidem, but demonstrate high affinity for some ligands, notably the imidazobenzodiazepines such as flumazenil and Ro15-4513, or bretazenil

gamma-aminobutyric acid (small molecule) up-regulates the activity of [this complex] by chemical activation.
  Evidence (PMID 18790874; Homo sapiens; brain): Gamma-Aminobutyric acid (GABA1), the major inhibitory neurotransmitter in the brain, exerts its action via ionotropic GABAA and metabotropic GABAB receptors. GABAA receptors (GABAA-Rs) are the major inhibitory receptors in the central nervous system (CNS).

hydrogencarbonate (small molecule) up-regulates the activity of [this complex] by chemical activation.
  Evidence (PMID 26136660; Homo sapiens, neuron): The raise in the intracellular bicarbonate concentration may augment the depolarizing efflux of bicarbonate upon activation of GABAA receptors; however, both transporters also extrude chloride and thereby increase the gradient for a hyperpolarizing chloride current.

GABRA6 (Gamma-aminobutyric acid receptor subunit alpha-6) is a component of [this complex].
  Evidence (PMID 18790874; Homo sapiens, central nervous system; brain, See table 3 for identified complexes): The assembly of GABAA-R as heteropentamers produces complex subtype heterogeneity in structure, which is the major determinant of their pharmacological profile. Evidence is greatly in favor of a pentameric receptor and most GABAA-R subtypes are formed from two copies of a single alpha, two copies of a single beta, and one copy of another subunit, such as gamma, delta, or epsilon.

GABRB1 (Gamma-aminobutyric acid receptor subunit beta-1) is a component of [this complex].
  Evidence (PMID 18790874; Homo sapiens; brain, See table 3 for identified complexes): The assembly of GABAA-R as heteropentamers produces complex subtype heterogeneity in structure, which is the major determinant of their pharmacological profile. Evidence is greatly in favor of a pentameric receptor and most GABAA-R subtypes are formed from two copies of a single alpha, two copies of a single beta, and one copy of another subunit, such as gamma, delta, or epsilon.

GABRG2 (Gamma-aminobutyric acid receptor subunit gamma-2) is a component of [this complex].
  Evidence (PMID 18790874; Homo sapiens, central nervous system; brain, See table 3 for identified complexes): The assembly of GABAA-R as heteropentamers produces complex subtype heterogeneity in structure, which is the major determinant of their pharmacological profile. Evidence is greatly in favor of a pentameric receptor and most GABAA-R subtypes are formed from two copies of a single alpha, two copies of a single beta, and one copy of another subunit, such as gamma, delta, or epsilon.

Regulated entity: GABA-A (a6-b1-g2) receptor
Identifier: SIGNOR-C334
Members: GABRB1, GABRG2, GABRA6